MNXR195497: L-Lactate dehydrogenase (menaquinone)

Reaction: menaquinol-8 + pyruvate = menaquinone-8 + (S)-lactate
Mass and charge balanced.
Compounds:
- menaquinol-8 (MNXM1368770; chebi:61684), C51H74O2, charge 0, SMILES CC(C)=CCC/C(C)=C/CC/C(C)=C/CC/C(C)=C/CC/C(C)=C/CC/C(C)=C/CC/C(C)=C/CC/C(C)=C/CC1=C(C)C(O)=C2C=CC=CC2=C1O
- pyruvate (MNXM23; chebi:15361), C3H3O3, charge -1, SMILES CC(=O)C(=O)[O-]
- menaquinone-8 (MNXM1370054; chebi:44027), C51H72O2, charge 0, SMILES CC(C)=CCC/C(C)=C/CC/C(C)=C/CC/C(C)=C/CC/C(C)=C/CC/C(C)=C/CC/C(C)=C/CC/C(C)=C/CC1=C(C)C(=O)C2=C(C=CC=C2)C1=O
- (S)-lactate (MNXM1371363; chebi:16651), C3H5O3, charge -1, SMILES C[C@H](O)C(=O)[O-]
EC numbers: 1.1.2.3 (L-lactate dehydrogenase (cytochrome))

The same reaction in each source database:
- ModelSEED rxn08793 (L-Lactate dehydrogenase (menaquinone); L-LACD3): L-Lactate + Menaquinone 8 = Pyruvate + Menaquinol 8
- VMH L_LACD3: Menaquinone 8 + L-lactate => Pyruvate + Menaquinol 8
